3,5-Dibromo-tyrosine
KEGG compound C17080
Also called: 3,5-Dibromotyrosine

Properties:
  Formula: C9H9Br2NO3
  Exact mass: 336.8949
  Mol weight: 338.9807

Cross-references:
  CAS: 537-24-6
  PubChem: 96023557
  ChEBI: 80912
  NIKKAJI: J6.359B
